Aldioxa (JP19/USAN/INN)
KEGG drug D02033
Also called: Dihydroxyaluminum allantoinate; Ascomp (TN); Isalon (TN)

## Properties
Formula: C4H7AlN4O5
Exact mass: 218.0232
Mol weight: 218.10

## Efficacy
Anti-ulcerative, Astringent, Keratolytic

## Class
Gastrointestinal agent
DG01975  Agents for peptic ulcer
DG02008  Gastric mucosal protectant

## Classification
Therapeutic category of drugs in Japan > 2  Agents affecting individual organs > 23  Digestive organ agents > 232  Peptic ulcer agents > 2329  Others
Classification of Japanese OTC drugs > Agents for digestive organs > 10 Antacids
Risk category of Japanese OTC drugs > Second-class OTC drugs > Inorganic and organic chemicals > Aldioxa
Risk category of Japanese OTC drugs > Third-class OTC drugs > Inorganic and organic chemicals > Aldioxa
Drug groups > Gastrointestinal agent > DG01975  Agents for peptic ulcer > DG02008  Gastric mucosal protectant
Drugs listed in the Japanese Pharmacopoeia > Chemicals

## Comment
Therapeutic category: 2329
Product: D02033<JP>

## Cross-references
CAS: 5579-81-7
PubChem: 7849095
J-GLOBAL: J3.416I
